# Braf (B-Raf proto-oncogene, serine/threonine kinase)

Organism: Rattus norvegicus
Source: PhosphoSitePlus regulatory sites

Modified sites with a known effect (4):
- S345 phosphorylation: QFGQRDRsSSAPNVH | function: phosphorylation | note: constitutively phosphorylated | PMID 26333016
- S347 phosphorylation: GQRDRSSsAPNVHIN | function: molecular association, regulation; enzymatic activity, inhibited | process: cell growth, altered | protein binding: 14-3-3 beta (induced) | note: stimulates cell proliferation | PMID 17074813
- S463 phosphorylation: PQRERKSsSSSSSTE | function: enzymatic activity, inhibited; enzymatic activity, induced | process: cell differentiation, altered | note: activates the B3-Raf9b isoform ; inhibits activity of the B2-Raf8b isoform | PMID 17074813
- S483 phosphorylation: KTLGRRDsSDDWEIP | function: phosphorylation | note: constitutively phosphorylated | PMID 26333016

Protein type: EC 2.7.11.1; KINASE; Kinase, protein; Oncoprotein; Protein kinase, Ser/Thr (non-receptor); Protein kinase, TKL
UniProt: F1M9C3
